Left side:
- creatinine (inside): CHEBI:16737; formula C4H7N3O, charge 0; SMILES CN1CC(=O)NC1=N
Right side:
- creatinine (outside): CHEBI:16737; formula C4H7N3O, charge 0; SMILES CN1CC(=O)NC1=N
Reaction SMILES (left to right): CN1CC(=O)NC1=N>>CN1CC(=O)NC1=N
Status: approved, transport across a membrane, chemically balanced.

Enzymes curated in Swiss-Prot (13 proteins, 7 organisms):
- Homo sapiens (Human): SLC22A2, Solute carrier family 22 member 2 (O15244; experimental; PMID:15212162, PMID:17072098); SLC22A7, Solute carrier family 22 member 7 (Q9Y694; experimental; PMID:25904762, PMID:28945155)
- Bos taurus (Bovine): SLC22A7, Solute carrier family 22 member 7 (A6QLW8; by similarity)
- Mus musculus (Mouse): Slc22a2, Solute carrier family 22 member 2 (O70577; by similarity); Slc22a7, Solute carrier family 22 member 7 (Q91WU2; by similarity)
- Oryctolagus cuniculus (Rabbit): SLC22A7, Solute carrier family 22 member 7 (Q3YAW7; by similarity); SLC22A2, Solute carrier family 22 member 2 (Q8MJI6; by similarity)
- Pongo abelii (Sumatran orangutan) (Pongo pygmaeus abelii): SLC22A7, Solute carrier family 22 member 7 (Q5R540; by similarity); SLC22A2, Solute carrier family 22 member 2 (Q5R5H7; by similarity)
- Rattus norvegicus (Rat): Slc22a7, Solute carrier family 22 member 7 (Q5RLM2; by similarity); Slc22a2, Solute carrier family 22 member 2 (Q9R0W2; by similarity)
- Sus scrofa (Pig): SLC22A2, Solute carrier family 22 member 2 (O02713; by similarity); SLC22A7, Solute carrier family 22 member 7 (Q1RPP5; by similarity)

Literature: PMID:17072098, PMID:15212162

These participants make up RHEA:74539: creatinine(in) = creatinine(out)
